bisphenol F
Daphnia magna, Comparative Toxicogenomics Database, MeSH C000611646

Bisphenol F results in increased activity of protein:
- CAT (PMID 36498889)

Effects on cell and tissue processes:
- bisphenol F results in decreased growth, in Body Regions (PMID 36498889)
- bisphenol F affects lipid oxidation (PMID 36498889)
- [bisphenol F affects lipid oxidation] which results in increased abundance of Malondialdehyde (PMID 36498889)
- bisphenol F results in decreased locomotion involved in locomotory behavior (PMID 36498889)
- [bisphenol F results in decreased locomotion involved in locomotory behavior] which results in decreased swimming behavior (PMID 36498889)
- [bisphenol F affects multicellular organism reproduction] which results in decreased molting cycle process (PMID 36498889)
- bisphenol F results in decreased molting cycle process (PMID 36498889)
- bisphenol F affects multicellular organism reproduction (PMID 36498889)
- bisphenol F results in decreased negative regulation of heart rate, in Cardiovascular System (PMID 36498889)
- bisphenol F results in increased superoxide dismutase activity (PMID 36498889)
- bisphenol F results in decreased swimming behavior (PMID 36498889)
